Organism: Homo sapiens
Source: DisGeNet, disease

Members (2):
- EGR2, MPZ

Category: NEUROPATHY, CONGENITAL HYPOMYELINATING, AUTOSOMAL DOMINANT